Reaction: 4alpha-carboxy-stigmasta-7,24(24(1))-dien-3beta-ol (MNXM10250) + NAD(+) (MNXM8) = Avenastenone (MNXM10754) + NADH (MNXM10) + CO2 (MNXM13)
Mass and charge balanced.
Compounds:
- 4alpha-carboxy-stigmasta-7,24(24(1))-dien-3beta-ol (MNXM10250; chebi:142919), C30H47O3, charge -1, SMILES C/C=C(/CC[C@@H](C)[C@H]1CC[C@H]2C3=CC[C@H]4[C@H](C(=O)[O-])[C@@H](O)CC[C@]4(C)[C@H]3CC[C@]12C)C(C)C
- NAD(+) (MNXM8; chebi:57540), C21H26N7O14P2, charge -1, SMILES NC(=O)C1=CC=C[N+]([C@@H]2O[C@H](COP(=O)([O-])OP(=O)([O-])OC[C@H]3O[C@@H](N4C=NC5=C4N=CN=C5N)[C@H](O)[C@@H]3O)[C@@H](O)[C@H]2O)=C1
- Avenastenone (MNXM10754; chebi:182502), C29H46O, charge 0, SMILES C/C=C(/CC[C@@H](C)[C@H]1CC[C@H]2C3=CC[C@H]4CC(=O)CC[C@]4(C)[C@H]3CC[C@]12C)C(C)C
- NADH (MNXM10; chebi:57945), C21H27N7O14P2, charge -2, SMILES NC(=O)C1=CN([C@@H]2O[C@H](COP(=O)([O-])OP(=O)([O-])OC[C@H]3O[C@@H](N4C=NC5=C4N=CN=C5N)[C@H](O)[C@@H]3O)[C@@H](O)[C@H]2O)C=CC1
- CO2 (MNXM13; chebi:16526), CO2, charge 0, SMILES O=C=O

The same reaction in each source database:
- KEGG: 4alpha-Carboxy-stigmasta-7,24(24(1))-dien-3beta-ol + NAD+ <=> Avenastenone + NADH + CO2 + H+
- MetaCyc: (24Z)-4alpha-carboxy-stigmasta-7,24(241)-dien-3beta-ol + NAD+ => avenastenone + NADH + CO2
- ModelSEED: NAD + 4alpha-carboxy-stigmasta-7,24(241)-dien-3beta-ol = NADH + CO2 + 5alpha-stigmasta-7,Z-24(28)-dien-3-one

Names: 4alpha-carboxy-stigmasta-7,24(24(1))-dien-3beta-ol:NAD+ 3-oxidoreductase (decarboxylating); RXN-11938.c; plant 3beta-hydroxysteroid-4alpha-carboxylate 3-dehydrogenase (decarboxylating)
EC numbers: 1.1.1.-; 1.1.1.418 (plant 3beta-hydroxysteroid-4alpha-carboxylate 3-dehydrogenase (decarboxylating))
Source identifiers: KEGG R12376, MetaCyc RXN-11938, ModelSEED rxn22249
MetaNetX MNXR117240
